Curcumin
Bos taurus, Comparative Toxicogenomics Database, MeSH D003474

Curcumin binds to protein:
- CAT (PMID 31301288)

Curcumin results in increased expression of protein:
- HMOX1 (PMID 16243536)

Interactions in context:
- Curcumin inhibits the reaction [azo rubin S binds to CAT protein] (PMID 34974130)
- Curcumin inhibits the reaction [azo rubin S results in decreased activity of CAT protein] (PMID 34974130)
- Curcumin promotes the reaction [6-hydroxy-5-((p- sulfophenyl)azo)-2-naphthalenesulfonic acid disodium salt binds to and results in decreased activity of CAT protein] (PMID 31301288)
- Curcumin inhibits the reaction [lead nitrate results in increased expression of HSP90B1 protein] (PMID 20071421)
- Curcumin inhibits the reaction [lead nitrate results in increased expression of HSPA5 protein] (PMID 20071421)
- Curcumin inhibits the reaction [IL1B protein results in increased expression of MMP1 mRNA] (PMID 16807698)
- Curcumin inhibits the reaction [IL1B protein results in increased expression of MMP3 mRNA] (PMID 16807698)
- Curcumin inhibits the reaction [Lipopolysaccharides affects the localization of RELA protein] (PMID 17320913)

Effects on cell and tissue processes:
- Curcumin results in decreased ATP biosynthetic process, in Retina, Rod Cell Outer Segment (PMID 25917043)
- piperine promotes the reaction [Curcumin results in decreased ATP biosynthetic process], in Retina, Rod Cell Outer Segment (PMID 25917043)
- [Curcumin co-treated with piperine] promotes the reaction [Adenosine Diphosphate results in decreased cellular respiration], in Retina, Rod Cell Outer Segment (PMID 25917043)
- [Curcumin co-treated with Aflatoxin B1] affects glutathione biosynthetic process, in Mammary Glands, Animal, Epithelial Cells, Cell Line (PMID 30849473)
